Crosstalk between ferroptosis and EMT in TNBC metastasis
The mechanism underlying metastasis in triple-negative breast cancer: focusing on the interplay between ferroptosis, epithelial-mesenchymal transition, and non-coding RNAs. Ziyi Chen, et al. Front Pharmacol. 2024;15(NA). PMC11774878, F3

The crosstalk between ferroptosis and EMT in TNBC metastasis. Mesenchymal cells have higher ferroptosis susceptibility than epithelial cells, which are less sensitive to it. NF2-YAP pathway exhibits an inhibitory effect on ferroptosis regulators. In addition, HLF, which is regulated by TGF-β, controls ferroptosis sensitivity by targeting GGT1. The figure was created using BioRender.com

Automatic matches of the figure's words to Homo sapiens gene names (unchecked): CDH1, NF2, LATS2, LATS1, TFRC, TWIST1, ACSL4, ZEB1, MTHFD2, CDH2, GPX4
